Type: protein
Organism: Homo sapiens

Curated causal relations that act on it:
1. PRL (Prolactin) increases the expression of [this protein] by transcriptional regulation (indirect).
  Evidence (PMID 20103718; Homo sapiens, keratinocyte; Regulation): PRL up-regulated expression of keratins K5 and K14 and the epithelial stem cell-associated keratins K15 and K19 in organ-cultured HFs and/or isolated HF keratinocytes.
2. SRC (Proto-oncogene tyrosine-protein kinase Src) acts, with unknown effect, on [this protein] by phosphorylation at Tyr391 (LEGQEDHyNNLSASK).
  Evidence (PMID 21049038; Homo sapiens): Human k19 tyrosine 391 is phosphorylated, potentially by src kinase, and is the first well-defined tyrosine phosphorylation site of any keratin protein.

Regulated entity: KRT19
Identifier: P08727
Protein name: Keratin, type I cytoskeletal 19